NOP14: pathway-derived functional interactions
Reactome functional interaction network. Organism: Homo sapiens.

- NOP14 is acted on by [activation, catalysis] EXOSC10, EXOSC5, MTREX, XRN2.
- NOP14 is acted on by [activation, same complex, shared input] FCF1, HEATR1, NOL11, NOL6, RPS14, RPS2, RPS6, RPS7, RPS9, RRP36, RRP7A, UTP15, UTP18, UTP4, WDR43, WDR75.
- NOP14 is acted on by [activation] BOP1, FTSJ3, NCL, NIP7, NOL12, RBM28, RPS11, RPS13, RPS15A, RPS16, RPS23, RPS24, RPS27, RPS27L, RPS28, RPS3A, RPS5, RPS8, RRP1.
- NOP14 is acted on by [catalysis] C1D, EXOSC1, EXOSC2, EXOSC3, EXOSC4, EXOSC6, EXOSC7, EXOSC8, EXOSC9, MPHOSPH6.
- NOP14 is functionally linked, without direction, to [same complex] BMS1, DCAF13, DDX47, DDX49, DDX52, DHX37, EMG1, FBL, IMP3, IMP4, KRR1, MPHOSPH10, NOC4L, NOP56, NOP58, PDCD11, PWP2, RCL1, RRP9, SNU13, TBL3, UTP11, UTP14A, UTP20, UTP25, UTP3, UTP6, WDR3, WDR36, WDR46.